Pathway: NAD(+) biosynthesis
Organism: Serratia proteamaculans (strain 568)

Class: Cofactor biosynthesis

Sub-pathway: iminoaspartate from L-aspartate (dehydrogenase route)
Step 1 of 1: L-aspartate dehydrogenase, gene nadX (Spro_3958), UniProt A8GIW3, EC 1.4.1.21
  L-aspartate + NADP(+) + H2O = oxaloacetate + NH4(+) + NADPH + H(+) [RHEA:11784]
  L-aspartate + NAD(+) + H2O = oxaloacetate + NH4(+) + NADH + H(+) [RHEA:11788]
  Function: Specifically catalyzes the NAD or NADP-dependent dehydrogenation of L-aspartate to iminoaspartate.
  Evidence for the pathway: by sequence model

Sub-pathway: nicotinate D-ribonucleotide from nicotinate
Step 1 of 1: Nicotinate phosphoribosyltransferase, gene pncB (Spro_1732), UniProt A8GCJ6, EC 6.3.4.21
  5-phospho-alpha-D-ribose 1-diphosphate + nicotinate + ATP + H2O = nicotinate beta-D-ribonucleotide + ADP + phosphate + diphosphate [RHEA:36163]
  Function: Catalyzes the synthesis of beta-nicotinate D-ribonucleotide from nicotinate and 5-phospho-D-ribose 1-phosphate at the expense of ATP.
  Evidence for the pathway: by sequence model

Sub-pathway: deamido-NAD(+) from nicotinate D-ribonucleotide
Step 1 of 1: Probable nicotinate-nucleotide adenylyltransferase, gene nadD (Spro_1204), UniProt A8GB18, EC 2.7.7.18
  nicotinate beta-D-ribonucleotide + ATP + H(+) = deamido-NAD(+) + diphosphate [RHEA:22860]
  Function: Catalyzes the reversible adenylation of nicotinate mononucleotide (NaMN) to nicotinic acid adenine dinucleotide (NaAD).
  Evidence for the pathway: by sequence model

Sub-pathway: quinolinate from iminoaspartate
Step 1 of 1: Quinolinate synthase, gene nadA (Spro_1282), UniProt A8GB96, EC 2.5.1.72
  iminosuccinate + dihydroxyacetone phosphate => quinolinate + phosphate + 2 H2O + H(+) [RHEA:25888]
  Cofactors: [4Fe-4S] cluster
  Location: Cytoplasm
  Evidence for the pathway: by sequence model
